G protein-coupled receptor 83
KEGG ortholog K04210
Symbol: GPR83, GPR72

Pathways:
- Neuroactive ligand-receptor interaction (map04080)

Functional classification:
- KEGG Orthology (KO) > Brite Hierarchies > Protein families: signaling and cellular processes > G protein-coupled receptors
- G protein-coupled receptors > Rhodopsin family > Peptide > Neuropeptide Y

Genes in model organisms:
- Homo sapiens (human): GPR83
- Mus musculus (house mouse): Gpr83, Pgr15l
- Rattus norvegicus (rat): Gpr83, Pgr15l
- Danio rerio (zebrafish): gpr83

Cross-references:
- GO: 0004983

References:
- Parker R et al. Y-receptor-like genes GPR72 and GPR73: molecular cloning, genomic organisation and assignment to human chromosome 11q21.1 and 2p14 and mouse chromosome 9 and 6. Biochim Biophys Acta 1491:369-75 (2000) doi:10.1016/S0167-4781(00)00023-3
